XMP biosynthesis via salvage pathway in Haemophilus influenzae (strain ATCC 51907 / DSM 11121 / KW20 / Rd)

Class: Purine metabolism

Sub-pathway: XMP from xanthine
Step 1 of 1: Xanthine-guanine phosphoribosyltransferase, gene gpt1 (HI_0674), UniProt P43859, EC 2.4.2.-, 2.4.2.22
  guanine + 5-phospho-alpha-D-ribose 1-diphosphate => GMP + diphosphate [RHEA:25424]
  xanthine + 5-phospho-alpha-D-ribose 1-diphosphate => XMP + diphosphate [RHEA:10800]
  hypoxanthine + 5-phospho-alpha-D-ribose 1-diphosphate => IMP + diphosphate [RHEA:17973]
  Cofactors: Mg(2+)
  Location: Cell inner membrane; Peripheral membrane protein
  Function: Acts on guanine, xanthine and to a lesser extent hypoxanthine.
  Function: Purine salvage pathway enzyme that catalyzes the transfer of the ribosyl-5-phosphate group from 5-phospho-alpha-D-ribose 1-diphosphate (PRPP) to the N9 position of the 6-oxopurines guanine and xanthine to form the corresponding ribonucleotides GMP (guanosine 5'-monophosphate) and XMP (xanthosine 5'-monophosphate), with the release of PPi. To a lesser extent, also acts on hypoxanthine.
  Evidence for the pathway: by sequence model
